OPT2 (SGD:S000006398)
GO-CAM causal activity model. Organism: Saccharomyces cerevisiae S288C.

Annotated activities:
- OPT2 acts in cell redox homeostasis [mutant phenotype: PMID 25130273]
- OPT2 acts in vacuole fusion, non-autophagic [mutant phenotype: PMID 19767828]
- OPT2 acts in regulation of vacuole organization [genetic interaction: PMID 25359886]
- OPT2 acts in oligopeptide transport [direct assay: PMID 9643541]
- OPT2 acts in regulation of phospholipid translocation [genetic interaction: PMID 25359886]
- OPT2 acts in positive regulation of monopolar cell growth [mutant phenotype: PMID 25359886]
- OPT2 has oligopeptide transmembrane transporter activity [direct assay: PMID 9643541]
Other statements:
- OPT2 (located in Golgi trans cisterna) [direct assay: PMID 25359886]
- OPT2 (located in fungal-type vacuole) [high throughput direct assay: PMID 26928762]
- OPT2 (located in peroxisome) [direct assay: PMID 25130273]
- OPT2 (located in plasma membrane) [direct assay: PMID 25359886]